Organism: Clostridium botulinum (strain Okra / Type B1)

Sub-pathway: deamido-NAD(+) from nicotinate D-ribonucleotide
Step 1 of 1: Probable nicotinate-nucleotide adenylyltransferase, gene nadD (CLD_1560), UniProt B1ILY3, EC 2.7.7.18
  nicotinate beta-D-ribonucleotide + ATP + H(+) = deamido-NAD(+) + diphosphate [RHEA:22860]
  Evidence for the pathway: by sequence model

Pathway: NAD(+) biosynthesis (cofactor biosynthesis) in Clostridium botulinum (strain Okra / Type B1).
